RPL29: innate immunity interactions
Curated in InnateDB. Organism: Homo sapiens.

- RNF2 interacts with RPL29 (physical association). anti bait coimmunoprecipitation, epithelial cell, prostate gland, PMID 24457600; affinity chromatography technology, PMID 24457600